Plasma Ceramides Pathophysiology, Measurements, Challenges, and Opportunities
Plasma Ceramides Pathophysiology, Measurements, Challenges, and Opportunities. Melania Gaggini, et al. Metabolites. 2021 Nov;11(11):719. PMC8622894, F2

1: De novo synthesis occur in endoplasmic reticulum (ER) by the activation several enzymes such as SPT: Serine Palmitoyltransferase; CERS: Ceramide synthases; DES: Dihydroceramide desaturase. 2: Salvage pathway is the synthesis of ceramide from sphingosine that occur in endo/lysosomes by the action of SMPD1: Sphingomyelinase 1 and ceramidase. 3: catabolic pathway occur on the cellular membrane by the hydrolysis of ceramides in the presence of Sphingomyelin synthases (SMS) sphingomyelin is formed, by Sphingomyelinase 3(SMPD3), ceramides is formed. 4: Transposrt and metabolism occur in Golgi apparatus. CERK: ceramide kinase; SMPD2: Sphingomyelinase2; SMS:Sphingomyelin synthases; CERT1: ceramide transfer protein; ACER: alkaline/neutral ceramidase; SK sphingosine kinase.

Text mining of the figure suggests these Homo sapiens genes: DES, CERK, CERT1, SMS, SMPD1, SMPD2, SMPD3
